An enzyme

## Reaction
  geranyl diphosphate = (+)-car-3-ene + diphosphate

## Reactions in KEGG
  Geranyl diphosphate <=> (+)-3-Carene + Diphosphate (R09963)

## Substrates
  geranyl diphosphate

## Products
  (+)-car-3-ene; diphosphate

## Pathways
  Monoterpenoid biosynthesis (map00902)
  Metabolic pathways (map01100)
  Biosynthesis of secondary metabolites (map01110)

The enzyme described above: (+)-car-3-ene synthase
EC 4.2.3.107
Class: Lyases > Carbon-oxygen lyases > Acting on phosphates
Systematic name: geranyl-diphosphate diphosphate-lyase [cyclizing, (+)-car-3-ene-forming]
Also called: 3-carene cyclase; 3-carene synthase; 3CAR; (+)-3-carene synthase

## Comment
  The enzyme reacts with (3S)-linalyl diphosphate twice as rapidly as geranyl diphosphate, but 25 times as rapidly as (3R)-linalyl diphosphate. It is assumed that (3S)-linalyl diphosphate is normally formed as an enzyme bound intermediate in the reaction. In the reaction the 5-pro-R hydrogen of geranyl diphosphate is eliminated during cyclopropane ring formation [1,2]. In Picea abies (Norway spruce) and Picea sitchensis (Sitka spruce) terpinolene is also formed [4,6]. See EC 4.2.3.113 terpinolene synthase. (+)-Car-3-ene is associated with resistance of Picea sitchensis (Sitka spruce) to white pine weevil [6].

## Orthologs
  (+)-car-3-ene synthase (K21938)

## History
  EC 4.2.3.107 created 2012

## References
  Savage TJ and Croteau R. Biosynthesis of monoterpenes: regio- and stereochemistry of (+)-3-carene biosynthesis. Arch Biochem Biophys 305:581-7 (1993) PMID:8373196
  Savage TJ et al. Monoterpene synthases from gymnosperms and angiosperms: stereospecificity and inactivation by cysteinyl- and arginyl-directed modifying reagents. Arch Biochem Biophys 320:257-65 (1995) PMID:7625832
  Savage TJ et al. Monoterpene synthases of Pinus contorta and related conifers. A new class of terpenoid cyclase. J Biol Chem 269:4012-20 (1994) PMID:8307957
  Faldt J et al. Traumatic resin defense in Norway spruce (Picea abies): methyl jasmonate-induced terpene synthase gene expression, and cDNA cloning and functional characterization of (+)-3-carene synthase. Plant Mol Biol 51:119-33 (2003) PMID:12602896
  Hamberger B et al. Targeted isolation, sequence assembly and characterization of two white spruce (Picea glauca) BAC clones for terpenoid synthase and cytochrome P450 genes involved in conifer defence reveal insights into a conifer genome. BMC Plant Biol 9:106 (2009) PMID:19656416
  Hall DE et al. An integrated genomic, proteomic and biochemical analysis of (+)-3-carene biosynthesis in Sitka spruce (Picea sitchensis) genotypes that are resistant or susceptible to white pine weevil. Plant J 65:936-48 (2011) PMID:21323772
